Organism: Bos taurus
Type: enzyme
EC: 2.7.11.12
General function: Involved in ATP binding
Specific function: ATP + a protein = ADP + a phosphoprotein

## Pathways
Ion Channels and Their Functional Role in Vascular Endothelium (SMP0108207)

## Associated metabolites
Cyclic GMP; ADP

Protein: cGMP-dependent protein kinase 1, beta isozyme (gene PRKG1, UniProt P21136, BMDBP01196)